4-hydroxy-7-oxo-5-heptenoic acid lactone
organism not stated, Comparative Toxicogenomics Database, MeSH C000604795

Effects on cell and tissue processes:
- [[Oxidants results in increased fatty acid oxidation] which results in increased oxidation of Docosahexaenoic Acids] which results in increased chemical synthesis of 4-hydroxy-7-oxo-5-heptenoic acid lactone (PMID 27806561)
- [[4-hydroxy-7-oxo-5-heptenoic acid lactone co-treated with Amines] results in increased chemical synthesis of 2-(omega-carboxyethyl)pyrrole analog] which results in increased positive regulation of angiogenesis (PMID 27806561)
